Regulon: CueR regulon
Species: Ralstonia metallidurans CH34
Database: RegPrecise 3
Biological process: Copper resistance
Effector: Copper ion, (Cu+)
Regulator family: MerR
Regulator locus tag: Rmet_3523
Regulog: CueR - Ralstonia
Regulator type: Transcription factor
Regulation mode: activator (repressor)
Size: 11 genes in 4 operons
Method: comparative genomics reconstruction; positions are relative to the first gene's start codon

Regulated operons:
- Rmet_6706-cusD-cusC-cusB-cusA-cusF. Site: ACGTTCCTGCCGTGGGAACGT at -110 (score 4.6). Genes: Rmet_6706: hypothetical protein; cusD (Rmet_5030): Heavy metal efflux RND transmembrane protein; cusC (Rmet_5031): Heavy metal efflux RND outer membrane protein, CzcC family; cusB (Rmet_5032): Heavy metal efflux RND transporter, membrane fusion protein, CzcB family; cusA (Rmet_5033): Heavy metal efflux RND transmembrane protein, CzcA family; cusF (Rmet_5034): Heavy metal efflux RND periplasmic protein.
- copA2-copG. Site: ACCTTCCCATGGCGGGAAGGA at -349 (score 5.8). Genes: copA2 (pMOL30_143): Copper-translocating P-type ATPase (EC 3.6.3.4); copG (pMOL30_144): CopG protein.
- copA2-copG. Site: ACCTTCCCATGGCGGGAAGGA at -349 (score 5.8). Genes: copA2 (Rmet_6119): Copper-translocating P-type ATPase (EC 3.6.3.4); copG (Rmet_6118): CopG protein.
- copA. Site: ACCTTCCAATGGTGGTAAGGT at -67 (score 5.9). Genes: copA (Rmet_3524): Copper-translocating P-type ATPase (EC 3.6.3.4).
